Mamstr (MGI:MGI:1921740)
GO-CAM causal activity model. Organism: Mus musculus.

Annotated activities:
- Mamstr acts causally upstream of or within positive regulation of myotube differentiation [genetic interaction: PMID 16818234]
- Mamstr acts causally upstream of or within positive regulation of transcription by RNA polymerase II [genetic interaction: PMID 16818234]
Other statements:
- Mamstr (located in nucleus) [direct assay: PMID 16818234]